One subsystem of iRM23NL: Genome-scale metabolic model of Rothia mucilaginosa DSM20746 (BioModels MODEL2310240001), a genome-scale metabolic model of Rothia mucilaginosa ATCC 25296: 1 reaction and 1 gene.

1. Tyrosine transaminase, EC 2.6.1.1, 2.6.1.5, 2.6.1.57, 2.6.1.9
   2-Oxoglutarate + L-Tyrosine <-> 3-(4-Hydroxyphenyl)pyruvate + L-Glutamate  (cytosol)
   Genes: ROTMU0001_RS04385

Subsystem: Isoquinoline alkaloid biosynthesis